L-iditol (Homo sapiens): relations recorded in Recon X
These relations were computed from reaction records, so a cited paper may support only one of the underlying steps.

L-iditol is produced from L-sorbose [PMID 6870831].
L-iditol is used to produce L-sorbose [PMID 6870831].